Phosphoglycerate mutase 2 (GPM2, YDL021W, UniProt Q12008); also called PGAM 2, BPG-dependent PGAM 2, MPGM 2, Phosphoglyceromutase 2

Organism: Saccharomyces cerevisiae S288C
EC: 5.4.2.11
Location: Cytoplasm
General function: Involved in catalytic activity
Specific function: Could be non-functional

Reactions:
Glyceric acid 1,3-biphosphate <=> 2,3-bisphospho-D-glyceric acid
2,3-bisphospho-D-glyceric acid + water <=> 3-Phosphoglyceric acid + phosphate
3-Phosphoglyceric acid <=> 2-phospho-D-glyceric acid

Pathways:
Glycolysis I (PW002386); Glycolysis / Gluconeogenesis (ec00010); Methane metabolism (ec00680)

Metabolites:
Glyceric acid 1,3-biphosphate; 3-Phosphoglyceric acid; 2,3-bisphospho-D-glyceric acid; 2-phospho-D-glyceric acid; 3-phospho-D-glyceric acid; water; phosphate; 2-phospho-d-glycerate

Gene Ontology:
Function: catalytic activity; isomerase activity; intramolecular transferase activity; intramolecular transferase activity, phosphotransferases
Process: metabolic process; small molecule metabolic process; alcohol metabolic process; monosaccharide metabolic process; hexose metabolic process; glucose metabolic process; glucose catabolic process; glycolysis

References:
PMID 9169867, PMID 17322287, PMID 9544241, PMID 11502169, PMID 14562106, PMID 18407956